Organism: Nitrosomonas europaea (strain ATCC 19718 / CIP 103999 / KCTC 2705 / NBRC 14298)

Sub-pathway: lipid IV(A) from (3R)-3-hydroxytetradecanoyl-[acyl-carrier-protein] and UDP-N-acetyl-alpha-D-glucosamine
Step 6 of 6: Tetraacyldisaccharide 4'-kinase, gene lpxK (NE2164), UniProt Q82SY2, EC 2.7.1.130
  a lipid A disaccharide + ATP = a lipid IVA + ADP + H(+) [RHEA:67840]
  Function: Transfers the gamma-phosphate of ATP to the 4'-position of a tetraacyldisaccharide 1-phosphate intermediate (termed DS-1-P) to form tetraacyldisaccharide 1,4'-bis-phosphate (lipid IVA).

Pathway: lipid IV(A) biosynthesis (glycolipid biosynthesis) in Nitrosomonas europaea (strain ATCC 19718 / CIP 103999 / KCTC 2705 / NBRC 14298).
